Pathway: oxidative phosphorylation
Organism: Streptomyces avermitilis (strain ATCC 31267 / DSM 46492 / JCM 5070 / NBRC 14893 / NCIMB 12804 / NRRL 8165 / MA-4680)

Class: Energy metabolism

Member: Probable cytochrome c oxidase subunit 1-alpha, gene ctaD1 (SAV_6048), UniProt Q82AK9, EC 7.1.1.9
  4 Fe(II)-[cytochrome c] + O2 + 8 H(+)(in) = 4 Fe(III)-[cytochrome c] + 2 H2O + 4 H(+)(out) [RHEA:11436]
  Cofactors: Cu(2+), heme
  Location: Cell membrane; Multi-pass membrane protein
  Function: Cytochrome c oxidase is the component of the respiratory chain that catalyzes the reduction of oxygen to water. Subunits 1-3 form the functional core of the enzyme complex. CO I is the catalytic subunit of the enzyme. Electrons originating in cytochrome c are transferred via the copper A center of subunit 2 and heme A of subunit 1 to the bimetallic center formed by heme A3 and copper B (By similarity).
Member: Putative cytochrome c oxidase subunit 1-beta, gene ctaD2 (SAV_6537), UniProt Q828X4, EC 7.1.1.9
  4 Fe(II)-[cytochrome c] + O2 + 8 H(+)(in) = 4 Fe(III)-[cytochrome c] + 2 H2O + 4 H(+)(out) [RHEA:11436]
  Cofactors: Cu(2+), heme
  Location: Cell membrane; Multi-pass membrane protein
